Organism: Escherichia coli K-12 MG1655
Source: CoryneRegNet 7

Repressed targets (9):
- glpD (b3426), aerobic glycerol 3-phosphate dehydrogenase: site TATGTTCGATAACGAACATT and TTATGAGCTTTAACGAAAGT and TGGTTTGCGTTTTGGCGCAA and TTAAGCGCGGATTCGAATAT, experimental (RegulonDB)
Operon starting at b3927
  - glpX (b3925), fructose-1,6-bisphosphatase 2: experimental (RegulonDB)
  - glpK (b3926), glycerol kinase: experimental (RegulonDB)
  - glpF (b3927), glycerol facilitator: site TTGCTCAAATTCGCGCTGCG and GTGATCCATTACGACCGCGC and ACTTATCGTTAACGAGCAAA and AACGAGAAATATCGAACTTA and AATGTGTGTGCCTCGTCATA and AATGAGCGTTATCGCGCCAT, experimental (RegulonDB)
Operon starting at b2240
  - glpT (b2240), sn-glycerol 3-phosphate:phosphate antiporter: site ACGCGCGGATTCGAGCGATC and CGATCCGATACCGAACCCAT and ATGATGAATTTCGAAAATCC and AATGTGAATTGCCGCACACA and AATGTTCAAAATGACGCATG and ACTTTCGAATTATGAGCGAA and ATATGCGCGAAATCAAACAA and AAATGGTAAAAAACGAACTT, experimental (RegulonDB)
  - glpQ (b2239), glycerophosphoryl diester phosphodiesterase GlpQ: experimental (RegulonDB)
Operon starting at b2241
  - glpB (b2242), anaerobic glycerol-3-phosphate dehydrogenase subunit B: experimental (RegulonDB)
  - glpC (b2243), anaerobic glycerol-3-phosphate dehydrogenase subunit C: experimental (RegulonDB)
  - glpA (b2241), anaerobic glycerol-3-phosphate dehydrogenase subunit A: site TGTGTGCGGCAATTCACATT and CATGCGTCATTTTGAACATT and TTCGCTCATAATTCGAAAGT and TTGTTTGATTTCGCGCATAT and AAGTTCGTTTTTTACCATTT, experimental (RegulonDB)

Regulon: glpR regulon
Regulator gene: b3423, pseudo
